Organism: Homo sapiens
Source: UniProt tissue, tissue

Members (3):
- ARRDC3, NOD2, SRD5A3

Category: Preadipocytes